11C-Retinal-RALBPs (cpd21795) in ModelSEED biochemistry

formula C20H28OR, charge 0; SMILES *~O=C/C=C(C)/C=C\C=C(C)\C=C\C1=C(C)CCCC1(C)C

Synonyms: an 11-cis-retinal-[retinal-binding protein]

MetaCyc 11C-Retinal-RALBPs

Formed in:
- NAD + 11C-Retinol-RALBPs <=> NADH + H+ + 11C-Retinal-RALBPs (rxn22993, EC 1.1.1.315)
- All-trans-retinal-RALBPs + Metaretinochromes <=> 11C-Retinal-RALBPs + Retinochromes (rxn23610)
Consumed in:
- 11C-Retinal-RALBPs <=> 11-cis-Retinal + Retinaldehyde-binding-proteins (rxn22999)
- 11C-Retinal-RALBPs + Metarhodopsins-II <=> All-trans-retinal-RALBPs + Rhodopsins (rxn23611)